Pathway figure: Diagram showing the responses of Arabidopsis to microbial siderophores
Paper: Microbial Siderophores Exert a Subtle Role in Arabidopsis during Infection by Manipulating the Immune Response and the Iron Status. Alia Dellagi, et al. Plant Physiol. 2009 Aug;150(4):1687-1696. PMC2719128, F8
Automatic matches of the figure's words to Homo sapiens gene names (unchecked): NPR1

Caption: Diagram showing the responses of Arabidopsis to microbial siderophores. Leaf infiltration of iron-free siderophores (CB or DFO) activates the SA-mediated signaling pathway leading to PR1 up-regulation, the basal defense marker PAD4, ferritin accumulation via AtFER1, and root iron uptake via IRT1 and FRO2. Up-regulation of IRT1 and FRO2 appeared to be partially repressed by SA. Activation of the SA pathway and AtFER1 up-regulation depends on iron availability to the plant (indicated with dashed arrows). Further details are discussed in the text.
